KBTBD6: pathway-derived functional interactions
Reactome functional interaction network. Organism: Homo sapiens.

- KBTBD6 is acted on by [catalysis] COPS2, COPS3, COPS4, COPS5, COPS6, COPS7A, COPS7B, COPS8, GPS1.
- KBTBD6 is functionally linked, without direction, to [same complex, shared input] CAND1, CCDC22, COMMD1, NEDD8, UBE2M.
- KBTBD6 is functionally linked, without direction, to [same complex] CUL3, RBX1.